Glycolysis in Heliobacterium modesticaldum (strain ATCC 51547 / Ice1)

Class: Carbohydrate degradation

Sub-pathway: D-glyceraldehyde 3-phosphate and glycerone phosphate from D-glucose
Step 2 of 4: Glucose-6-phosphate isomerase, gene pgi (Helmi_06520), UniProt B0TGL6, EC 5.3.1.9
  alpha-D-glucose 6-phosphate = beta-D-fructose 6-phosphate [RHEA:11816]
  Location: Cytoplasm
  Evidence for the pathway: by sequence model
